MIBiG BGC0001745: PlpA1, PlpA2, PlpA3

Organism: Pleurocapsa sp. PCC 7319 (NCBI taxon 118161)
Biosynthetic class: ribosomal, RiPP
Locus: NZ_KB235920.1, positions 27903-33295
Annotation: completeness unknown, quality questionable, entry retired (validation failed).

Compounds
- PlpA1
- PlpA2
- PlpA3

Genes, in cluster order
- plpX (PLEUR7319_RS0103835, WP_019503880.1): nif11-class peptide radical SAM maturase 3. predicted role: biosynthetic; domains PF04055, Fer4_12, TIGR04085, SPASM, TIGR04103
- plpA2 (PLEUR7319_RS0103840, WP_019503881.1): Nif11-like leader peptide family natural product precursor. predicted role: biosynthetic; domains TIGR03798
- plpA3 (PLEUR7319_RS0103845, WP_019503882.1): Nif11-like leader peptide family natural product precursor. predicted role: biosynthetic; domains TIGR03798
- plpD (PLEUR7319_RS0103850, WP_019503883.1): radical SAM family RiPP maturation amino acid epimerase. predicted role: biosynthetic; domains PoyD, Proteusin_Epimerase_RRE
- plpA1 (PLEUR7319_RS0103855, WP_019503884.1): NHLP leader peptide family RiPP precurso. predicted role: biosynthetic; domains TIGR03793
- PLEUR7319_RS0103860 (WP_019503885.1): hypothetical protein
- plpY (PLEUR7319_RS41180): hypothetical protein
- plpY

References: PMID 29449488